Type: protein
Organism: Homo sapiens

Targets:
- [this protein] is a component of INO80 complex (complex). PMID 25016522
- [this protein] is a component of NSL histone acetyltransferase (complex). PMID 20018852

Regulator: MCRS1
Identifier: Q96EZ8
Protein name: Microspherule protein 1